A biochemical reaction

## Equation
5'-Methylthioadenosine + Orthophosphate <=> Adenine + S-Methyl-5-thio-D-ribose 1-phosphate

## Compounds
- Orthophosphate (C00009, H3PO4)
- Adenine (C00147, C5H5N5)
- 5'-Methylthioadenosine (C00170, C11H15N5O3S)
- S-Methyl-5-thio-D-ribose 1-phosphate (C04188, C6H13O7PS)

## Substrate-product pairs
- Adenine / 5'-Methylthioadenosine (RC00063)
- 5'-Methylthioadenosine / S-Methyl-5-thio-D-ribose 1-phosphate (RC02819)

## Pathways
- Cysteine and methionine metabolism (map00270)
- Metabolic pathways (map01100)

## Modules
- Methionine salvage pathway (M00034)

This reaction is S-methyl-5'-thioadenosine:phosphate S-methyl-5-thio-alpha-D-ribosyl-transferase.
KEGG reaction R01402

## Enzymes
- S-methyl-5'-thioadenosine phosphorylase (EC 2.4.2.28)

## Orthologs
- 5'-methylthioadenosine phosphorylase (mtaP, MTAP, K00772): human MTAP; budding yeast MEU1
- purine-nucleoside/S-methyl-5'-thioadenosine phosphorylase / adenosine deaminase (LACC1, yfiH, K05810): human LACC1; E. coli yfiH

## Cross-references
- RHEA: 11855
